Fur regulon
Bacillus subtilis 168, DBTBS 4.1

negative regulation of siderophore biosynthesis and transcription of ferri-siderophore uptake genes

Regulator gene: transcriptional regulator for iron transport and metabolism
Factor type: Fur family
Consensus sequence: GATAATGATAATCATTATC
Positions: relative to the transcription start

Repressed targets (7):
Operon dhbACEBF
  - dhbA, 2,3-dihydro-2,3-dihydroxybenzoate dehydrogenase: SigA promoter, site TTATTTTTATAATTGATAATGATAATCATTATCAATAGATTGCGTTTTTC at +7:+22, Baichoo N, et al. (2002): FT; Ollinger J, et al. (2006): DB SDS-PAGE
Operon feuABC-ybbA
  - feuA, ferri-bacillibactin-binding lipoprotein: SigA promoter, site CTATAATTCCAATTGATAATAGTTATCAATTGAACAGGAGGCTCTATAGA at -11:+39, Baichoo N, et al. (2002): FT; Ollinger J, et al. (2006): DB SDS-PAGE; fhuD fhuD None Negative 3418409..3418458 None GTGGTATAATCACAGATGATAATGATTCTCTTTTTCATCTATCTTTTAGA Baichoo N, et al. (2002): FT; nasBCDEF nasE None Negative 355733..355782 None TGTCGTGACCACATCATAATGACAAAAACTATCATTGAGGAGGAATGGAC Baichoo N, et al. (2002): FT; ybbB ybbB None Negative 185018..185067 None TATTTGGTACAATTTTTATTGAAAATGATTATCAATTGAAAGCTTCTGAA Baichoo N, et al. (2002): FT; ycgT ycgT None Negative 352789..352829 None GATATACTTTGTATTGATATTCATTCTCAATTAAAACTTTG Ollinger J, et al. (2006): DB 2D-PAGE RG GS HM; yclNOPQ yclN None Negative 432263..432312 None GGTAATATGTAAATGATAATGATAATCAATTACTATATGGCCATATTGTT Baichoo N, et al. (2002): FT; Ollinger J, et al. (2006): DB SDS-PAGE; ydbN ydbN None Negative 506627..506676 None TACTGAAGTTAATTGATAATGATTATCAATATCGTTTGATTGGAGGTTGG Baichoo N, et al. (2002): FT; ydhU ydhU None Negative 634424..634473 None AAGCGGTTAAACATGCTAATCCTCATCATTATATTATTGGAGCGCAAAGT Baichoo N, et al. (2002): FT; yfhC yfhC None Negative 923530..923579 None TTCCGTTATCATTATGAAATGATAATCATTTTCAATTGCATAGGAAGGTG Baichoo N, et al. (2002): FT
- yfiY: Baichoo N, et al. (2002): AR; Ollinger J, et al. (2006): DB SDS-PAGE; yfiZ-yfhA yfiZ None Negative 920404..920451 None TGTCAATCCCTAATTGAGGATTATTCTCAAAAACAAACATTACATAGT Baichoo N, et al. (2002): FT; yfiZ-yfhA yfiZ None Negative 920339..920388 None TTCATCTTTTTCCTCCCAATATTGAAATTCATTATCATTTAGATCATAAT Baichoo N, et al. (2002): FT; yfkM yfkM None Negative 859408..859457 None GGTGGTGTTGGGAGGATTAGGCTAAGTATCATAATTGGGGGCAAAAGAAT Baichoo N, et al. (2002): FT; yfmCDEF yfmC None Negative 826742..826791 None ATAGTGTTACATGTGATAATGATTCTCATTACTAAATCTGAAAAAAGGAA Baichoo N, et al. (2002): FT; yhfQ yhfQ None Negative 1107640..1107689 None TAAAAATAATTGGTGATAATGATTCTCATTCCGTGTTATACTACTCTTGG Baichoo N, et al. (2002): FT
Operon ykuNOP
  - ykuN: SigA promoter, site TTTATTTATCTGTTGACAATGAAAATCATTATCATTTAAAGT at -47:-6, Baichoo N, et al. (2002): FT; SigA promoter, site AAAGTGATACATATGATATTGAAAATCATTATCAACTAATGG at -10:+32, Baichoo N, et al. (2002): FT; yoaJ yoaJ None Negative 2033639..2033688 None GATGGATTGAGTCTTATAATGATAATGATTCTCATTTGAAGTCTGGTTTG Baichoo N, et al. (2002): FT; Ollinger J, et al. (2006): DB SDS-PAGE
  - ykuO, hypothetical protein
  - ykuP
Operon mrgC
  - ypbR: Chen L, et al. (1993): RG HM; Bsat N, et al. (1998): RG; yuiI yuiI None Negative 3293384..3293433 None TGAGGTGTCTAGTTGATAGTGAAAATCATTATCATACATTGCGGTTTAGT Baichoo N, et al. (2002): FT; yusV yusV None Negative 3380074..3380121 None CCATAAAACTAATTGAAAATGATTTTCAAAGTCAGTGTTTTCTGCTAC Baichoo N, et al. (2002): FT; yusV yusV None Negative 3380007..3380056 None CATATCAAATGGCTGAATATCGGAATCATTTGCATTGATGACAATTGACT Baichoo N, et al. (2002): FT; ywbLMN ywbL None Negative 3930552..3930601 None CTATGATTATGTTATACAATGATAATCATTTTCAATTATAGGAGGAACAT Baichoo N, et al. (2002): FT; Ollinger J, et al. (2006): DB SDS-PAGE; ywjA ywjA None Negative 3821494..3821543 None CAGCCCGTGTATAGTATAATTGAGAAATATTATCAGTTATTTATACATTG Baichoo N, et al. (2002): FT; yxeB yxeB None Negative 4067117..4067166 None CTATATTATTAATTGATAATGATAATCATTACTAATCTATTGAGATACAT Baichoo N, et al. (2002): FT; Ollinger J, et al. (2006): DB SDS-PAGE
